NPRL2: innate immunity interactions
Curated in InnateDB. Organism: Homo sapiens.

Complex of 3 interactors (physical association). anti tag coimmunoprecipitation, kidney cell line, PMID 18616680
NPRL2 interacts with PDK1 (physical association). anti tag coimmunoprecipitation, kidney cell line, PMID 18616680; coimmunoprecipitation, epithelial cell, breast adenocarcinoma cell line, PMID 18616680
ZNF414 interacts with NPRL2 (physical association). anti tag coimmunoprecipitation, epithelial cell, embryonic kidney cell line, PMID 26186194